daunorubicin biosynthesis

Organisms with evidence: Streptomyces galilaeus, Streptomyces peucetius, Streptomyces sp. C5, Streptomyces peucetius subsp. caesius
Source: MetaCyc
The source copy stores no step order; order and directions below are inferred from shared metabolites.

Identifier: PWY-7352
Pathway class: Antibiotic Biosynthesis
Expected taxonomic range: Streptomycetaceae

Reaction steps:
1. propanoyl-CoA + 9 malonyl-CoA + an [acp] domain within a polyketide synthase + 9 H+ => 3,5,7,9,11,13,15,17,19-nonaoxohenicosanoyl-[acp] + 9 CO2 + 10 coenzyme A (EC 2.3.1.-; RXN-14846)
   enzyme: aclacinomycin polyketide synthase [Streptomyces galilaeus], encoded by aknD (Q9L549) + aknC (Q9L550) + aknB (Q9L551) + aknE2 (Q9L548) + aknF (Q9L547)
   enzyme: daunorubicin polyketide synthase [Streptomyces peucetius], encoded by dpsG (Q9ZAU0) + dpsB (Q54815) + dpsA (Q54814) + dpsC (Q54816) + dpsD (Q54817)
   follows step 3
2. 3,5,7,9,11,13,15,17,19-nonaoxohenicosanoyl-[acp] + NADPH + H+ => 9-hydroxy-3,5,7,11,13,15,17,19-octaoxohenicosanoyl-[acp] + NADP+ (EC 1.1.1.-; RXN-14875)
   enzyme: 3,5,7,9,11,13,15,17,19-nonaoxohenicosanoate reductase [Streptomyces galilaeus], encoded by aknA (Q9L553)
   enzyme: 3,5,7,9,11,13,15,17,19-nonaoxohenicosanoate reductase [Streptomyces peucetius], encoded by dpsE (Q54812)
3. 9-hydroxy-3,5,7,11,13,15,17,19-octaoxohenicosanoyl-[acp] => 6-[3-hydroxy-2-(3,5,7-trioxononanoyl)phenyl]-3,5-dioxohexanoate + an [acp] domain within a polyketide synthase + H2O + H+ (EC 4.2.1.-; RXN-14874)
   enzyme: 9-hydroxy-3,5,7,11,13,15,17,19-octaoxohenicosanoate aromatase [Streptomyces galilaeus], encoded by aknE1 (Q9L554)
   enzyme: 9-hydroxy-3,5,7,11,13,15,17,19-octaoxohenicosanoate aromatase [Streptomyces peucetius], encoded by dpsF (Q54811)
4. 6-[3-hydroxy-2-(3,5,7-trioxononanoyl)phenyl]-3,5-dioxohexanoate => 12-deoxyaklanoate + 2 H2O (EC 4.2.1.-; RXN-17998)
   enzyme: 6-[3-hydroxy-2-(3,5,7-trioxononanoyl)phenyl]-3,5-dioxohexanoate cyclase/dehydratase [Streptomyces peucetius], encoded by dpsY (O68500)
5. 12-deoxyaklanoate + oxygen => aklanonate + H2O (EC 1.13.12.-; RXN-14854)
   enzyme: aklanoate anthrone monooxygenase [Streptomyces peucetius], encoded by dnrG (Q54813)
   enzyme: aklanoate anthrone monooxygenase [Streptomyces sp. C5], encoded by dauG (Q55222)
   enzyme: aklanoate anthrone monooxygenase [Streptomyces galilaeus], encoded by aknX (Q8VWB4)
6. S-adenosyl-L-methionine + aklanonate => S-adenosyl-L-homocysteine + methyl aklanonate (EC 2.1.1.288; RXN-14831)
   enzyme: aklanonic acid methyltransferase [Streptomyces sp. C5], encoded by dauC (Q55214)
   enzyme: aklanoate methyltransferase [Streptomyces galilaeus], encoded by aknG (Q9L546)
7. methyl aklanonate => aklaviketone (EC 5.5.1.23; RXN-14844)
   enzyme: aklanonoate methyl ester cyclase [Streptomyces galilaeus], encoded by aknH (O52646)
   enzyme: aklanonic acid methyl ester cyclase [Streptomyces sp. C5], encoded by dauD (Q55215)
8. aklaviketone + NADPH + H+ => aklavinone + NADP+ (EC 1.1.1.362; RXN-14818)
   enzyme: aklaviketone reductase [Streptomyces sp. C5], encoded by dauE (Q53882)
   enzyme: aklaviketone reductase [Streptomyces galilaeus], encoded by aknU (Q9L4U4)
9. aklavinone + NADPH + H+ + oxygen => ε-rhodomycinone + NADP+ + H2O (EC 1.14.13.180; RXN-14824)
   enzyme: aklavinone 12-hydroxylase [Streptomyces peucetius subsp. caesius], encoded by dnrF (P72495); cofactors: FAD
10. ε-rhodomycinone + dTDP-L-daunosamine => rhodomycinone D + dTDP + H+ (EC 2.4.1.-; RXN-14825)
   enzyme: dTDP-daunosamine transferase [Streptomyces peucetius], encoded by dnmS (Q54824)
11. rhodomycinone D + H2O => 10-carboxy-3-deoxycarminomycin + methanol + H+ (EC 3.1.1.-; RXN-14856)
   enzyme: rhodomycinone D methyl-esterase [Streptomyces sp. C5], encoded by dauP (Q55217), dnrP (Q54809)
12. 10-carboxy-3-deoxycarminomycin + H+ => 13-deoxycarminomycin + CO2 (EC 4.1.1.-; RXN-14827; spontaneous)
13. S-adenosyl-L-methionine + 13-deoxycarminomycin => 13-deoxydaunorubicin + S-adenosyl-L-homocysteine + H+ (EC 2.1.1.292; RXN-14826)
   enzyme: 13-deoxycarminomycin 4-O-methyltransferase [Streptomyces peucetius], encoded by dnrK (Q06528)
14. 13-deoxydaunorubicin + NADPH + H+ + oxygen => 13-dihydrodaunorubicin + NADP+ + H2O (EC 1.14.13.181; RXN-14829)
   enzyme: 13-deoxydaunorubicin C-13 hydroxylase [Streptomyces sp. C5], encoded by doxA (Q59971)
15. 13-deoxycarminomycin + NADPH + H+ + oxygen => 13-dihydrocarminomycin + NADP+ + H2O (EC 1.14.13.181; RXN-16478)
   enzyme: 13-deoxycarminomycin 13-hydroxylase [Streptomyces sp. C5], encoded by doxA (Q59971)
   follows step 12
16. S-adenosyl-L-methionine + 13-dihydrocarminomycin => 13-dihydrodaunorubicin + S-adenosyl-L-homocysteine + H+ (EC 2.1.1.292; RXN-14833)
   enzyme: 13-dihydrocarminomycin 4-O-methyltransferase [Streptomyces peucetius], encoded by dnrK (Q06528)
17. 13-dihydrodaunorubicin + NADPH + H+ + oxygen => daunorubicin + NADP+ + 2 H2O (EC 1.14.13.181; RXN-14830)
   enzyme: 13-dihydrodaunorubicin C-13 oxidoreductase [Streptomyces sp. C5], encoded by doxA (Q59971)
   follows step 14
18. 13-dihydrocarminomycin + NADPH + H+ + oxygen => carminomycin + NADP+ + 2 H2O (EC 1.14.13.181; RXN-16479)
   enzyme: 13-dihydrocarminomycin 13-ketolase [Streptomyces sp. C5], encoded by doxA (Q59971)
   follows step 15
19. S-adenosyl-L-methionine + carminomycin => daunorubicin + S-adenosyl-L-homocysteine + H+ (EC 2.1.1.292; RXN-14828)
   enzyme: carminomycin 4-O-methyltransferase [Streptomyces peucetius], encoded by dnrK (Q06528)

Genes (30): aknD, aknC, aknB, aknE2, aknF, dpsG, dpsB, dpsA, dpsC, dpsD, aknA, dpsE, aknE1, dpsF, dpsY, dnrG, dauG, aknX, dauC, aknG, aknH, dauD, dauE, aknU, dnrF, dnmS, dauP, dnrP, dnrK, doxA
